MetaCyc pathway class: Ergothioneine Biosynthesis

ModelSEED biochemistry holds 8 reactions in this class.

Broader classes: Secondary Metabolite Biosynthesis

Pathways whose reactions all fall in this class (2):
- ergothioneine biosynthesis I (bacteria) (7 reactions)
- ergothioneine biosynthesis II (fungi) (5 reactions)